RHEA:44412: 3-demethylubiquinol 3-O-methyltransferase

Enzyme classification: EC 2.1.1.64, 3-demethylubiquinol 3-O-methyltransferase
Equation: 3-demethylubiquinol-10 + S-adenosyl-L-methionine = ubiquinol-10 + S-adenosyl-L-homocysteine + H(+)
Participants:
- 3-demethylubiquinol-10: CHEBI:64182; formula C58H90O4, charge 0; SMILES COc1c(O)c(O)c(C)c(C/C=C(\C)CC/C=C(\C)CC/C=C(\C)CC/C=C(\C)CC/C=C(\C)CC/C=C(\C)CC/C=C(\C)CC/C=C(\C)CC/C=C(\C)CCC=C(C)C)c1O
- S-adenosyl-L-methionine [S-adenosyl-L-methionine zwitterion]: CHEBI:59789; formula C15H23N6O5S, charge 1; SMILES C[S+](CC[C@H]([NH3+])C(=O)[O-])C[C@H]1O[C@@H](n2cnc3c(N)ncnc32)[C@H](O)[C@@H]1O
- ubiquinol-10: CHEBI:64183; formula C59H92O4, charge 0; SMILES COc1c(O)c(C)c(C/C=C(\C)CC/C=C(\C)CC/C=C(\C)CC/C=C(\C)CC/C=C(\C)CC/C=C(\C)CC/C=C(\C)CC/C=C(\C)CC/C=C(\C)CCC=C(C)C)c(O)c1OC
- S-adenosyl-L-homocysteine [S-adenosyl-L-homocysteine zwitterion]: CHEBI:57856; formula C14H20N6O5S, charge 0; SMILES Nc1ncnc2c1ncn2[C@@H]1O[C@H](CSCC[C@H]([NH3+])C(=O)[O-])[C@@H](O)[C@H]1O
- H(+) [hydron]: CHEBI:15378; formula H, charge 1; SMILES [H+]
Reaction SMILES (left to right): COC1=C(O)C(C/C=C(\C)CC/C=C(\C)CC/C=C(\C)CC/C=C(\C)CC/C=C(\C)CC/C=C(\C)CC/C=C(\C)CC/C=C(\C)CC/C=C(\C)CCC=C(C)C)=C(C)C(O)=C1O.C[S+](CC[C@H]([NH3+])C(=O)[O-])C[C@H]1O[C@@H](N2C=NC3=C2N=CN=C3N)[C@H](O)[C@@H]1O>>COC1=C(O)C(C)=C(C/C=C(\C)CC/C=C(\C)CC/C=C(\C)CC/C=C(\C)CC/C=C(\C)CC/C=C(\C)CC/C=C(\C)CC/C=C(\C)CC/C=C(\C)CCC=C(C)C)C(O)=C1OC.NC1=NC=NC2=C1N=CN2[C@@H]1O[C@H](CSCC[C@H]([NH3+])C(=O)[O-])[C@@H](O)[C@H]1O.[H+]
Status: approved, chemically balanced.
Gene Ontology function: GO:0061542 3-demethylubiquinol 3-O-methyltransferase activity
Cross-references: Reactome R-HSA-2162186.6; MetaCyc RXN-9237
Specific form of: a 3-demethylubiquinol + S-adenosyl-L-methionine = a ubiquinol + S-adenosyl-L-homocysteine + H(+) (RHEA:44380)

Enzymes curated in Swiss-Prot (5 proteins, 5 organisms):
- Homo sapiens (Human): COQ3, Ubiquinone biosynthesis O-methyltransferase, mitochondrial (Q9NZJ6; experimental; PMID:10777520)
- Bos taurus (Bovine): COQ3, Ubiquinone biosynthesis O-methyltransferase, mitochondrial (Q3T131; by sequence model)
- Mus musculus (Mouse): Coq3, Ubiquinone biosynthesis O-methyltransferase, mitochondrial (Q8BMS4; by sequence model)
- Rattus norvegicus (Rat): Coq3, Ubiquinone biosynthesis O-methyltransferase, mitochondrial (Q63159; by sequence model)
- Schizosaccharomyces pombe (strain 972 / ATCC 24843) (Fission yeast): coq3, Ubiquinone biosynthesis O-methyltransferase, mitochondrial (O74421; by sequence model)

Literature: PMID:10777520
